One subsystem of iEcolC_1368, a genome-scale metabolic model of Escherichia coli ATCC 8739: 9 reactions and 10 genes.

1. Glycolaldehyde dehydrogenase, EC 1.2.1.21
   Glycolaldehyde + H2O + NAD+ → Glycolate + 2 H+ + NADH  (cytosol)
   Genes: EcolC_2243

2. Aminomethyltransferase, EC 2.1.2.10
   5-Formyltetrahydrofolate + H+ → H2O + 5,10-Methenyltetrahydrofolate  (cytosol)
   Genes: EcolC_0798

3. Methenyltetrahydrofolate cyclohydrolase, EC 3.5.4.9, 1.5.1.15
   H2O + 5,10-Methenyltetrahydrofolate ⇌ 10-Formyltetrahydrofolate + H+  (cytosol)
   Genes: EcolC_3093

4. Formyltetrahydrofolate deformylase, EC 3.5.1.10
   10-Formyltetrahydrofolate + H2O → Formate + H+ + 5,6,7,8-Tetrahydrofolate  (cytosol)
   Genes: EcolC_2395

5. Formate-tetrahydrofolate ligase, EC 6.3.4.3
   ATP + Formate + 5,6,7,8-Tetrahydrofolate → 10-Formyltetrahydrofolate + ADP + Phosphate  (cytosol)

6. Glycine Cleavage System, EC 1.4.4.2, 1.8.1.4, 2.1.2.10
   Glycine + NAD+ + 5,6,7,8-Tetrahydrofolate → CO2 + 5,10-Methylenetetrahydrofolate + NADH + Ammonium  (cytosol)
   Genes: EcolC_0805 and EcolC_0806 and EcolC_0804 and EcolC_3543

7. Methylenetetrahydrofolate dehydrogenase (NADP), EC 1.5.1.5
   5,10-Methylenetetrahydrofolate + NADP+ ⇌ 5,10-Methenyltetrahydrofolate + NADPH  (cytosol)
   Genes: EcolC_3093

8. Tetrahydrofolate aminomethyltransferase, EC 2.1.2.10
   H2O + 5,10-Methenyltetrahydrofolate → 5-Formyltetrahydrofolate + H+  (cytosol)
   Genes: EcolC_1126

9. 5,10-methylenetetrahydrofolate reductase (NADH), EC 1.5.1.20
   2 H+ + 5,10-Methylenetetrahydrofolate + NADH → 5-Methyltetrahydrofolate + NAD+  (cytosol)
   Genes: EcolC_4074

Genes: EcolC_0798, EcolC_2395, EcolC_2243, EcolC_0805, EcolC_0806, EcolC_0804, EcolC_3543, EcolC_3093, EcolC_4074, EcolC_1126

Subsystem: Folate Metabolism